NhaA (SEED subsystem)

Functional roles, each with the reactions it catalyses.

Na+/H+ antiporter NhaA type
  H+ [inside] + Na+ [outside] <=> H+ [outside] + Na+ [inside] (rxn05209)
Sodium-dependent phosphate transporter
  Phosphate [outside] + 3 Na+ [outside] <=> Phosphate [inside] + 3 Na+ [inside] (rxn05313)

Class: Experimental Subsystems